Organism: Homo sapiens
General function: Involved in GTP binding
Specific function: Exhibits intrisinic GTPase activity. Shows a higher affinity for GDP over GTP (about 12-fold higher), and binding shows an absolute requirement for magnesium
Domains: AIG1 (PF04548)

## Associated metabolites
Guanosine triphosphate; Magnesium; N1-Acetylspermine

## Gene Ontology
Function: nucleotide binding; gtp binding; guanyl ribonucleotide binding; guanyl nucleotide binding; purine nucleotide binding; binding

## References
PMID 14702039, PMID 15489334, PMID 19608861, PMID 11964296

Protein: GTPase IMAP family member 4 (gene GIMAP4, UniProt Q9NUV9, HMDBP08425, locus 7q36.1); also called IAN-1, Immunity-associated nucleotide 1 protein, Immunity-associated protein 4, hIAN1